Coenzyme A biosynthesis in Streptococcus pneumoniae (strain P1031)

Class: Cofactor biosynthesis

Sub-pathway: CoA from (R)-pantothenate
Step 1 of 5: Pantothenate kinase, gene coaA (SPP_0845), UniProt C1CJS8, EC 2.7.1.33
  (R)-pantothenate + ATP = (R)-4'-phosphopantothenate + ADP + H(+) [RHEA:16373]
  Location: Cytoplasm
  Evidence for the pathway: by sequence model
Step 4 of 5: Phosphopantetheine adenylyltransferase, gene coaD (SPP_1989), UniProt C1CMR5, EC 2.7.7.3
  (R)-4'-phosphopantetheine + ATP + H(+) = 3'-dephospho-CoA + diphosphate [RHEA:19801]
  Cofactors: Mg(2+)
  Location: Cytoplasm
  Evidence for the pathway: by sequence model
